UDP-N-acetyl-D-mannosamine
KEGG glycan G11112
Also called: (UDP-ManNAc)1

Properties:
  Composition: (UDP-ManNAc)1

Reactions:
  UDP-N-acetyl-D-mannosamine + N-Acetyl-alpha-D-glucosaminyl-diphospho-ditrans,octacis-undecaprenol <=> N-Acetyl-beta-D-mannosaminyl-(1->4)-N-acetyl-alpha-D-glucosaminyl-diphospho-ditrans,octacis-undecaprenol + UDP (R06129, EC 2.4.1.187)

Pathways:
  Teichoic acid biosynthesis (map00552)

Comment:
  Same as: C01170
